Recon3D: Transport, mitochondrial (part 3 of 3)
Organism: Homo sapiens
530 reactions and 61 genes.

349. Transport of Trans-Delta-2-Heptadecanoic Acid, Mitochondrial
   H+ [cytosol] + Trans-Delta-2-Heptadecanoic Acid [mitochondrion] → H+ [mitochondrion] + Trans-Delta-2-Heptadecanoic Acid [cytosol]
   Genes: UCP1
   Evidence: PMID 20388489, 18628202, 11446442, 10428973

350. Transport of 5, 8, 11, 14, 17-Eicosapentenoic Acid, Mitochondrial
   H+ [cytosol] + 5,8,11,14,17-Eicosapentenoic Acid [mitochondrion] → H+ [mitochondrion] + 5,8,11,14,17-Eicosapentenoic Acid [cytosol]
   Genes: UCP1
   Evidence: PMID 20388489, 18628202, 11446442, 10428973

351. Transport of Isobutyrylglycine into Cytosol
   Isobutyrylglycine [mitochondrion] → Isobutyrylglycine [cytosol]
   Evidence: PMID 20836999
   Note: Following accumulation of acylcarnitines C5DC and C4, of 3-hydroxyglutaric acid and isobutyrylglycine in body fluids, sequence analysis in the GCDH gene revealed homozygosity for a missense mutation in exon 6, c.482G>A, p.Arg161Gln, which had been reported in GA (glutaric aciduria) 1 before. No evidence found for such reaction, but detected in urine (HMDB00730).

352. Transport of N-Acetyl-L-Cysteine into Cytosol
   N-Acetyl-L-Cysteine [mitochondrion] ⇌ N-Acetyl-L-Cysteine [cytosol]
   Note: NAC (N-acetyl-L-cysteine), however, is a membrane-permeable cysteine precursor that does not require active transport and delivers cysteine to the cell in a unique way (Fig. 1) (Sen 1997). After free NAC enters a cell, it is rapidly hydrolyzed to release cysteine, a precursor of GSH. GSH is synthesized by the coactions of c-glutamylcysteine synthetase and GSH synthetase. The synthesis of GSH is limited by the availability of substrates

353. Transport of Agmatinium into Cytosol
   Agmatine [mitochondrion] ⇌ Agmatine [cytosol]
   Evidence: PMID 12538837
   Note: Moreover,  the  experiment  clearly  documents  that  ag-matine transport also works from inside to outside the cell. The  transport  mechanism  was  independent  of  Na+. However, from our point of view, the agmatinetransport  mechanism  in  rat  brain  may  well  correspond  toeither OCT2 or EMT

354. Transport of Trans-4-Coumarate, Mitochondrial
   Trans-4-Coumarate [mitochondrion] ⇌ Trans-4-Coumarate [cytosol]
   Note: No evidence found for such reaction, so diffusion assumed.

355. Transport of 4-Hydroxybenzoate, Mitochondrial
   4-Hydroxybenzoate [mitochondrion] ⇌ 4-Hydroxybenzoate [cytosol]
   Note: No evidence found for such reaction, so diffusion assumed.

356. Transport of Succinic Semialdehyde, Mitochondrial
   Succinic Semialdehyde [mitochondrion] ⇌ Succinic Semialdehyde [cytosol]
   Note: No evidence found for such reaction, so diffusion assumed.

357. Fatty Acid Intracellular Transport, Mitochondrial
   (9Z,12Z,15Z,18Z)-Tetracosatetraenoyl Coenzyme A [cytosol] ⇌ (9Z,12Z,15Z,18Z)-Tetracosatetraenoyl Coenzyme A [mitochondrion]

358. Fatty Acid Intracellular Transport, Mitochondrial
   Tetracosa-6,9,12,15,18-All-Cis-Pentaenoyl Coenzyme A [cytosol] ⇌ Tetracosa-6,9,12,15,18-All-Cis-Pentaenoyl Coenzyme A [mitochondrion]

359. Fatty Acid Intracellular Transport, Mitochondrial
   (9Z,12Z,15Z,18Z,21Z)-Tetracosapentaenoyl Coenzyme A [cytosol] ⇌ (9Z,12Z,15Z,18Z,21Z)-Tetracosapentaenoyl Coenzyme A [mitochondrion]

360. L-Sulfolactate Transport (Cytosol to Mitochondria
   (S)-3-Sulfonatolactate [cytosol] → (S)-3-Sulfonatolactate [mitochondrion]

361. Transport of L-Cysteate, Diffusion
   L-Cysteic Acid [cytosol] → L-Cysteic Acid [mitochondrion]

362. Transport of Gd3, Mitochondrial
   Gd3 [cytosol] → Gd3 [mitochondrion]

363. HMR_0027
   Activation-PPARA [cytosol] → Activation-PPARA [mitochondrion]
   Genes: ALAS1 or CPT1A or ACADM or HMGCS2 or ACSL1 or CPT2
   Evidence: PMID 12505311, 14999402, 19710929, 17604218, 16476485, 18288277, 16503871, 10529898, 11330046

364. HMR_0157
   Butanoyl Coenzyme A [cytosol] → Butanoyl Coenzyme A [mitochondrion]

365. HMR 0166
   Pentanoyl Coenzyme A [cytosol] ⇌ Pentanoyl Coenzyme A [mitochondrion]

366. HMR 0172
   Heptanoyl Coenzyme A [cytosol] ⇌ Heptanoyl Coenzyme A [mitochondrion]

367. HMR 0178
   Nonanoyl Coenzyme A [cytosol] ⇌ Nonanoyl Coenzyme A [mitochondrion]

368. HMR 0182
   Decanoyl Coenzyme A (N-C10:0 Coenzyme A) [cytosol] ⇌ Decanoyl Coenzyme A (N-C10:0 Coenzyme A) [mitochondrion]

369. HMR 0185
   Undecanoyl Coenzyme A [cytosol] ⇌ Undecanoyl Coenzyme A [mitochondrion]

370. HMR_0578
   Acyl Coenzyme A-Cl-Pool [cytosol] → Acyl Coenzyme A-Cl-Pool [mitochondrion]
   Evidence: PMID 1550861

371. HMR 0587
   Cardiolipin [cytosol] ⇌ Cardiolipin [mitochondrion]

372. HMR 0962
   5(S)-Hydroperoxyeicosatetraenoic Acid [cytosol] ⇌ 5(S)-Hydroperoxyeicosatetraenoic Acid [mitochondrion]

373. HMR_1145
   5-Oxo-6-Trans-Leukotriene B4 [cytosol] ⇌ 5-Oxo-6-Trans-Leukotriene B4 [mitochondrion]

374. HMR_1173
   3-Oxo-10(R)-Hydroxy-Octadeca-6E,8E,12Z-Trienoate [cytosol] ⇌ 3-Oxo-10(R)-Hydroxy-Octadeca-6E,8E,12Z-Trienoate [mitochondrion]

375. HMR_1187
   5-Oxo-6E-12-Epi-Leukotriene B4 [cytosol] ⇌ 5-Oxo-6E-12-Epi-Leukotriene B4 [mitochondrion]

376. HMR_1215
   3-Oxo-10(S)-Hydroxy-Octadeca-6E,8E,12Z-Trienoate [cytosol] ⇌ 3-Oxo-10(S)-Hydroxy-Octadeca-6E,8E,12Z-Trienoate [mitochondrion]

377. HMR 1243
   20-COOH-10,11-Dihydro-Leukotriene B4 [cytosol] ⇌ 20-COOH-10,11-Dihydro-Leukotriene B4 [mitochondrion]

378. HMR_1267
   10,11-Dihydro-Ltb4 Coenzyme A [cytosol] → 10,11-Dihydro-Ltb4 Coenzyme A [mitochondrion]

379. HMR 1284
   10,11-Dihydro-12-Epi-Leukotriene B4 [cytosol] ⇌ 10,11-Dihydro-12-Epi-Leukotriene B4 [mitochondrion]

380. Cholate Coenzyme A Ligase
   3Alpha,7Alpha,12Alpha-Trihydroxy-5Beta-Cholestanoate [cytosol] ⇌ 3Alpha,7Alpha,12Alpha-Trihydroxy-5Beta-Cholestanoate [mitochondrion]
   Genes: SLC27A5 or SLC27A2
   Evidence: PMID 12543708

381. 7Alpha-Hydroxycholest-4-En-3-One 12Alpha-Hydroxylase
   (25R)-3Alpha,7Alpha,12Alpha-Trihydroxy-5Beta-Cholestan-26-Oyl Coenzyme A [cytosol] ⇌ (25R)-3Alpha,7Alpha,12Alpha-Trihydroxy-5Beta-Cholestan-26-Oyl Coenzyme A [mitochondrion]
   Genes: CYP8B1
   Evidence: PMID 12543708

382. Cholate Coenzyme A Ligase
   Cholate [mitochondrion] → Cholate [cytosol]
   Genes: SLC27A5 or SLC27A2
   Evidence: PMID 12543708

383. Propanoyl Coenzyme A C-Acyltransferase
   3Alpha,7Alpha-Dihydroxy-5Beta-Cholestanate [cytosol] ⇌ 3Alpha,7Alpha-Dihydroxy-5Beta-Cholestanate [mitochondrion]
   Genes: ACAA1 or HADHB or MYO5B or ACAA2
   Evidence: PMID 12543708

384. HMR 1744
   5Beta-Cholestan-3Alpha,7Alpha,12Alpha,24(S)-Tetrol [cytosol] → 5Beta-Cholestan-3Alpha,7Alpha,12Alpha,24(S)-Tetrol [mitochondrion]
   Evidence: PMID 12543708

385. HMR 1745
   5Beta-Cholestane-3Alpha,7Alpha,24-Triol [cytosol] → 5Beta-Cholestane-3Alpha,7Alpha,24-Triol [mitochondrion]
   Evidence: PMID 12543708

386. HMR 1752
   TetraHCA [mitochondrion] → TetraHCA [cytosol]
   Evidence: PMID 12543708

387. HMR 1753
   3,7,24THCA [mitochondrion] → 3,7,24THCA [cytosol]
   Evidence: PMID 12543708

388. HMR 1764
   27-Hydroxycholesterol [cytosol] ⇌ 27-Hydroxycholesterol [mitochondrion]

389. HMR_1772
   5Beta-Cholestane-3Alpha,7Alpha,12Alpha,26-Tetrol [cytosol] ⇌ 5Beta-Cholestane-3Alpha,7Alpha,12Alpha,26-Tetrol [mitochondrion]
   Evidence: PMID 12543708

390. HMR_1925
   Cholesterol-Star [cytosol] ⇌ Cholesterol-Star [mitochondrion]

391. HMR_2065
   Estrone-2,3-Quinone [cytosol] ⇌ Estrone-2,3-Quinone [mitochondrion]

392. HMR_2080
   Estrone-3,4-Quinone [cytosol] ⇌ Estrone-3,4-Quinone [mitochondrion]

393. HMR_2094
   H+ [cytosol] + 17Beta-Estradiol-3,4-Quinone [cytosol] ⇌ H+ [mitochondrion] + 17Beta-Estradiol-3,4-Quinone [mitochondrion]

394. HMR_2105
   17Beta-Estradiol-2,3-Quinone [cytosol] ⇌ 17Beta-Estradiol-2,3-Quinone [mitochondrion]

395. HMR 2127
   Calcitriol [cytosol] ⇌ Calcitriol [mitochondrion]

396. HMR_3921
   L-Cystathionine [cytosol] ⇌ L-Cystathionine [mitochondrion]

397. HMR 4266
   Nicotinamide Ribotide [cytosol] ⇌ Nicotinamide Ribotide [mitochondrion]

398. HMR 4756
   Protoporphyrin [cytosol] ⇌ Protoporphyrin [mitochondrion]
   Genes: ABCB6

399. HMR_5101
   H+ [cytosol] + L-Glutamine [cytosol] → H+ [mitochondrion] + L-Glutamine [mitochondrion]
   Evidence: PMID 11004451, 2015813

400. HMR_5222
   Mitoapo-ACP [cytosol] → Mitoapo-ACP [mitochondrion]

401. HMR_5225
   Star [mitochondrion] → Star [cytosol]

402. HMR_5227
   Apocytochrome-C [cytosol] ⇌ Apocytochrome-C [mitochondrion]

403. HMR_5420
   Iron (Fe2+) [cytosol] → Iron (Fe2+) [mitochondrion]
   Genes: SLC25A37 or SLC25A28

404. HMR 6408
   H+ [cytosol] + Dihydrolipoamide [cytosol] ⇌ H+ [mitochondrion] + Dihydrolipoamide [mitochondrion]

405. HMR_6431
   13'-Carboxy-Alpha-Tocotrienol [cytosol] → 13'-Carboxy-Alpha-Tocotrienol [mitochondrion]

406. HMR_6438
   3'-Carboxy-Alpha-Chromanol [cytosol] ⇌ 3'-Carboxy-Alpha-Chromanol [mitochondrion]

407. HMR_6446
   13'-Carboxy-Gama-Tocotrienol [cytosol] → 13'-Carboxy-Gama-Tocotrienol [mitochondrion]

408. HMR_6454
   Gama-Carboxyethyl-Hydroxychroman [mitochondrion] → Gama-Carboxyethyl-Hydroxychroman [cytosol]

409. HMR_6455
   H+ [mitochondrion] + 5-Carboxy-Gamma-Chromanol [mitochondrion] → H+ [cytosol] + 5-Carboxy-Gamma-Chromanol [cytosol]

410. HMR_6469
   13'-Carboxy-Gama-Tocopherol [cytosol] → 13'-Carboxy-Gama-Tocopherol [mitochondrion]

411. HMR_6481
   13'-Carboxy-Alpha-Tocopherol [cytosol] → 13'-Carboxy-Alpha-Tocopherol [mitochondrion]

412. HMR_6620
   H+ [cytosol] + Oxidized Thioredoxin [cytosol] ⇌ H+ [mitochondrion] + Oxidized Thioredoxin [mitochondrion]

413. HMR_6781
   H+ [cytosol] + 3-(4-Hydroxyphenyl)Pyruvate [cytosol] ⇌ H+ [mitochondrion] + 3-(4-Hydroxyphenyl)Pyruvate [mitochondrion]

414. HMR 7757
   H+ [cytosol] + Succinyl Coenzyme A [cytosol] ⇌ H+ [mitochondrion] + Succinyl Coenzyme A [mitochondrion]
   Genes: DBI

415. HMR 7758
   H+ [cytosol] + Choloyl Coenzyme A [cytosol] ⇌ H+ [mitochondrion] + Choloyl Coenzyme A [mitochondrion]
   Genes: DBI

416. HMR_7760
   H+ [cytosol] + Dopamine [cytosol] ⇌ H+ [mitochondrion] + Dopamine [mitochondrion]
   Genes: SLC29A4

417. HMR_7897
   Iinosine-5'-Triphosphate [cytosol] ⇌ Iinosine-5'-Triphosphate [mitochondrion]

418. HMR_7899
   Deoxyinosine-5'-Triphosphate [cytosol] ⇌ Deoxyinosine-5'-Triphosphate [mitochondrion]

419. HMR_8475
   Deoxycytidine [cytosol] ⇌ Deoxycytidine [mitochondrion]
   Genes: SLC29A1 or SLC29A2
   Evidence: PMID 12838422, 12006583, 14747464, 16595656, 17187757, 17279066, 7479738

420. HMR 8505
   (S)-Lactaldehyde [cytosol] ⇌ (S)-Lactaldehyde [mitochondrion]

421. HMR 8510
   (R)-S-Lactoylglutathionate [cytosol] ⇌ (R)-S-Lactoylglutathionate [mitochondrion]

422. HMR_8562
   Indol-3-Ylacetaldehyde [cytosol] ⇌ Indol-3-Ylacetaldehyde [mitochondrion]

423. HMR 8776
   3-Hydroxypyruvate [cytosol] ⇌ 3-Hydroxypyruvate [mitochondrion]

424. HMR_8785
   Imidazole-4-Acetaldehyde [cytosol] ⇌ Imidazole-4-Acetaldehyde [mitochondrion]

425. HMR 9019
   Cytidine-5'-DIphosphate [cytosol] → Cytidine-5'-DIphosphate [mitochondrion]

426. HMR 9174
   Itaconic Acid [cytosol] ⇌ Itaconic Acid [mitochondrion]

427. HMR_9676
   Indole-3-Acetate [mitochondrion] ⇌ Indole-3-Acetate [cytosol]

428. HMR_9677
   L-1-Pyrroline-3-Hydroxy-5-Carboxylate [mitochondrion] ⇌ L-1-Pyrroline-3-Hydroxy-5-Carboxylate [cytosol]

429. 1A25HVITD2tm
   1-Alpha,25-Dihydroxyvitamin D2 [mitochondrion] ⇌ 1-Alpha,25-Dihydroxyvitamin D2 [cytosol]

430. DCMPtm
   Deoxycytidylic Acid [mitochondrion] ⇌ Deoxycytidylic Acid [cytosol]

431. GLACtm
   D-Glucurono-6,3-Lactone [cytosol] ⇌ D-Glucurono-6,3-Lactone [mitochondrion]

432. PIt2mi
   H+ [mitochondrial intermembrane space] + Orthophosphate [mitochondrial intermembrane space] → H+ [mitochondrion] + Orthophosphate [mitochondrion]
   Genes: SLC25A3 or SLC25A3 or SLC25A3 or SLC25A3

433. Htmi
   H+ [mitochondrial intermembrane space] → H+ [mitochondrion]
   Genes: SLC25A14 or UCP3 or UCP3 or UCP2 or SLC25A14 or UCP1 or SLC25A27

434. 25-Hydroxyvitamin D2 Transport in Mitochondria
   25-Hydroxyvitamin D2 [cytosol] → 25-Hydroxyvitamin D2 [mitochondrion]

435. 25-Hydroxyvitamin D2 Transport from Mitochondria
   25-Hydroxyvitamin D2 [mitochondrion] → 25-Hydroxyvitamin D2 [cytosol]
   Note: is found in blood --> subsequently has to be transported but how? based on Vitamins, G.F.M. Ball,2004, Blackwell publishing, 1st ed (book) pg.193 IT

436. 25-Hydroxyvitamin D3 Transport in Mitochondria
   Calcidiol [cytosol] → Calcidiol [mitochondrion]

437. 25-Hydroxyvitamin D3 Transport from Mitochondria
   Calcidiol [mitochondrion] → Calcidiol [cytosol]
   Note: is found in blood --> subsequently has to be transported but how? based on Vitamins, G.F.M. Ball,2004, Blackwell publishing, 1st ed (book) pg.193 IT

438. Arginine Mitochondrial Transport via Ornithine Carrier
   H+ [mitochondrion] + L-Arginine [cytosol] ⇌ H+ [cytosol] + L-Arginine [mitochondrion]
   Genes: SLC25A2 or SLC25A15
   Evidence: PMID 14598172

439. Mitochondrial Carrier (Mc) Tcdb:2.A.29.19.1
   H+ [cytosol] + L-Lysine [cytosol] + L-Arginine [mitochondrion] → H+ [mitochondrion] + L-Lysine [mitochondrion] + L-Arginine [cytosol]
   Genes: SLC25A2
   Evidence: PMID 14598172

440. Mitochondrial Carrier (Mc) Tcdb:2.A.29.19.1
   H+ [cytosol] + L-Lysine [mitochondrion] + L-Arginine [cytosol] → H+ [mitochondrion] + L-Lysine [cytosol] + L-Arginine [mitochondrion]
   Genes: SLC25A2
   Evidence: PMID 14598172

441. Mitochondrial Carrier (Mc) Tcdb:2.A.29.19.1
   H+ [cytosol] + Ornithine [cytosol] + L-Arginine [mitochondrion] → H+ [mitochondrion] + L-Arginine [cytosol] + Ornithine [mitochondrion]
   Genes: SLC25A2
   Evidence: PMID 14598172

442. Mitochondrial Carrier (Mc) Tcdb:2.A.29.19.1
   H+ [cytosol] + L-Arginine [cytosol] + Ornithine [mitochondrion] → H+ [mitochondrion] + Ornithine [cytosol] + L-Arginine [mitochondrion]
   Genes: SLC25A2
   Evidence: PMID 14598172

443. Mitochondrial Carrier (Mc) Tcdb:2.A.29.19.1
   H+ [cytosol] + L-Arginine [mitochondrion] + L-Histidine [cytosol] → H+ [mitochondrion] + L-Arginine [cytosol] + L-Histidine [mitochondrion]
   Genes: SLC25A2
   Evidence: PMID 14598172

444. Mitochondrial Carrier (Mc) Tcdb:2.A.29.19.1
   H+ [cytosol] + L-Arginine [cytosol] + L-Histidine [mitochondrion] → H+ [mitochondrion] + L-Arginine [mitochondrion] + L-Histidine [cytosol]
   Genes: SLC25A2
   Evidence: PMID 14598172

445. Mitochondrial Carrier (Mc) Tcdb:2.A.29.19.1
   H+ [cytosol] + L-Arginine [mitochondrion] + L-Citrulline [cytosol] → H+ [mitochondrion] + L-Arginine [cytosol] + L-Citrulline [mitochondrion]
   Genes: SLC25A2
   Evidence: PMID 14598172

446. Mitochondrial Carrier (Mc) Tcdb:2.A.29.19.1
   H+ [cytosol] + L-Arginine [cytosol] + L-Citrulline [mitochondrion] → H+ [mitochondrion] + L-Arginine [mitochondrion] + L-Citrulline [cytosol]
   Genes: SLC25A2
   Evidence: PMID 14598172

447. Citrulline Mitochondrial Transport via Proton Antiport
   L-Citrulline [mitochondrion] ⇌ L-Citrulline [cytosol]
   Genes: SLC25A2 or SLC25A15
   Evidence: PMID 14598172

448. Ornithine Mitochondrial Transport Exchange with Citruline
   H+ [cytosol] + Ornithine [mitochondrion] + L-Citrulline [cytosol] ⇌ H+ [mitochondrion] + Ornithine [cytosol] + L-Citrulline [mitochondrion]
   Genes: SLC25A15 or SLC25A2
   Evidence: PMID 14598172
   Note: TDV (ornithine carrier)

449. Mitochondrial Carrier (Mc) Tcdb:2.A.29.19.1
   H+ [cytosol] + L-Lysine [cytosol] + L-Citrulline [mitochondrion] → H+ [mitochondrion] + L-Lysine [mitochondrion] + L-Citrulline [cytosol]
   Genes: SLC25A2
   Evidence: PMID 14598172

450. Mitochondrial Carrier (Mc) Tcdb:2.A.29.19.1
   Ornithine [mitochondrion] + L-Citrulline [cytosol] → Ornithine [cytosol] + L-Citrulline [mitochondrion]
   Genes: SLC25A2
   Evidence: PMID 14770309, 14770310

451. Mitochondrial Carrier (Mc) Tcdb:2.A.29.19.1
   H+ [cytosol] + Ornithine [cytosol] + L-Citrulline [mitochondrion] → H+ [mitochondrion] + Ornithine [mitochondrion] + L-Citrulline [cytosol]
   Genes: SLC25A2
   Evidence: PMID 14598172

452. Mitochondrial Carrier (Mc) Tcdb:2.A.29.19.1
   H+ [cytosol] + L-Lysine [mitochondrion] + L-Citrulline [cytosol] → H+ [mitochondrion] + L-Lysine [cytosol] + L-Citrulline [mitochondrion]
   Genes: SLC25A2
   Evidence: PMID 14598172

453. Mitochondrial Carrier (Mc) Tcdb:2.A.29.19.1
   H+ [cytosol] + L-Citrulline [mitochondrion] + L-Histidine [cytosol] → H+ [mitochondrion] + L-Citrulline [cytosol] + L-Histidine [mitochondrion]
   Genes: SLC25A2
   Evidence: PMID 14598172

454. Mitochondrial Carrier (Mc) Tcdb:2.A.29.19.1
   H+ [cytosol] + L-Citrulline [cytosol] + L-Histidine [mitochondrion] → H+ [mitochondrion] + L-Citrulline [mitochondrion] + L-Histidine [cytosol]
   Genes: SLC25A2
   Evidence: PMID 14598172

455. Mitochondrial Carrier (Mc) Tcdb:2.A.29.19.1
   H+ [cytosol] + L-Histidine [cytosol] → H+ [mitochondrion] + L-Histidine [mitochondrion]
   Genes: SLC25A2
   Evidence: PMID 10938543, 11493685, 12713833, 12747791, 14640555, 17259996, 17504134, 17826101, 7011879, 7672338

456. Mitochondrial Carrier (Mc) Tcdb:2.A.29.19.1
   H+ [cytosol] + L-Lysine [cytosol] + L-Histidine [mitochondrion] → H+ [mitochondrion] + L-Lysine [mitochondrion] + L-Histidine [cytosol]
   Genes: SLC25A2
   Evidence: PMID 14598172

457. Mitochondrial Carrier (Mc) Tcdb:2.A.29.19.1
   H+ [cytosol] + L-Lysine [mitochondrion] + L-Histidine [cytosol] → H+ [mitochondrion] + L-Lysine [cytosol] + L-Histidine [mitochondrion]
   Genes: SLC25A2
   Evidence: PMID 14598172

458. Mitochondrial Carrier (Mc) Tcdb:2.A.29.19.1
   H+ [cytosol] + Ornithine [cytosol] + L-Histidine [mitochondrion] → H+ [mitochondrion] + Ornithine [mitochondrion] + L-Histidine [cytosol]
   Genes: SLC25A2
   Evidence: PMID 14598172

459. Mitochondrial Carrier (Mc) Tcdb:2.A.29.19.1
   H+ [cytosol] + Ornithine [mitochondrion] + L-Histidine [cytosol] → H+ [mitochondrion] + Ornithine [cytosol] + L-Histidine [mitochondrion]
   Genes: SLC25A2
   Evidence: PMID 14598172

460. Mitochondrial Carrier (Mc) Tcdb:2.A.29.19.1
   H+ [cytosol] + L-Histidine [mitochondrion] → H+ [mitochondrion] + L-Histidine [cytosol]
   Genes: SLC25A2
   Evidence: PMID 14598172, 8132483

461. Ornithine Mitochondrial Transport via Proton Antiport
   H+ [cytosol] + Ornithine [mitochondrion] ⇌ H+ [mitochondrion] + Ornithine [cytosol]
   Genes: SLC25A2 or SLC25A15
   Evidence: PMID 14598172

462. Mitochondrial Carrier (Mc) Tcdb:2.A.29.19.1
   H+ [cytosol] + Ornithine [cytosol] + L-Lysine [mitochondrion] → H+ [mitochondrion] + L-Lysine [cytosol] + Ornithine [mitochondrion]
   Genes: SLC25A2
   Evidence: PMID 14598172

463. Transport of Lysine  via Ornithine Carrier, Mitochondrial
   H+ [mitochondrion] + L-Lysine [cytosol] ⇌ H+ [cytosol] + L-Lysine [mitochondrion]
   Genes: SLC25A2 or SLC25A15
   Evidence: PMID 14598172

464. Mitochondrial Carrier (Mc) Tcdb:2.A.29.19.1
   H+ [cytosol] + L-Lysine [cytosol] + Ornithine [mitochondrion] → H+ [mitochondrion] + Ornithine [cytosol] + L-Lysine [mitochondrion]
   Genes: SLC25A2
   Evidence: PMID 14598172

465. Transport of dADP via dCDP Antiport
   Deoxyadenosine Diphosphate [cytosol] + Deoxycytidine-5'-Diphosphate [mitochondrion] → Deoxycytidine-5'-Diphosphate [cytosol] + Deoxyadenosine Diphosphate [mitochondrion]
   Genes: SLC25A19
   Evidence: PMID 11226231

466. Transport of dUDP via dADP Antiport
   Deoxyadenosine Diphosphate [mitochondrion] + Deoxyuridine-5'-Diphosphate [cytosol] → Deoxyadenosine Diphosphate [cytosol] + Deoxyuridine-5'-Diphosphate [mitochondrion]
   Genes: SLC25A19
   Evidence: PMID 11226231

467. Transport of dADP via dGDP Antiport
   Deoxyadenosine Diphosphate [cytosol] + Deoxyguanosine-5'-Diphosphate [mitochondrion] → Deoxyguanosine-5'-Diphosphate [cytosol] + Deoxyadenosine Diphosphate [mitochondrion]
   Genes: SLC25A19
   Evidence: PMID 11226231

468. Transport of dTDP via dADP Antiport
   Deoxyadenosine Diphosphate [mitochondrion] + Deoxythymidine-5'-Diphosphate [cytosol] → Deoxyadenosine Diphosphate [cytosol] + Deoxythymidine-5'-Diphosphate [mitochondrion]
   Genes: SLC25A19
   Evidence: PMID 11226231

469. Transport of dADP via ADP Antiport
   ADP [mitochondrion] + Deoxyadenosine Diphosphate [cytosol] → ADP [cytosol] + Deoxyadenosine Diphosphate [mitochondrion]
   Genes: SLC25A19
   Evidence: PMID 11226231

470. Transport of dCDP via dADP Antiport
   Deoxycytidine-5'-Diphosphate [cytosol] + Deoxyadenosine Diphosphate [mitochondrion] → Deoxyadenosine Diphosphate [cytosol] + Deoxycytidine-5'-Diphosphate [mitochondrion]
   Genes: SLC25A19
   Evidence: PMID 11226231

471. Transport of dADP via ATP Antiport
   ATP [mitochondrion] + Deoxyadenosine Diphosphate [cytosol] → ATP [cytosol] + Deoxyadenosine Diphosphate [mitochondrion]
   Genes: SLC25A19
   Evidence: PMID 11226231

472. Transport of dGDP via dADP Antiport
   Deoxyguanosine-5'-Diphosphate [cytosol] + Deoxyadenosine Diphosphate [mitochondrion] → Deoxyadenosine Diphosphate [cytosol] + Deoxyguanosine-5'-Diphosphate [mitochondrion]
   Genes: SLC25A19
   Evidence: PMID 11226231

473. Transport of dADP via dUDP Antiport
   Deoxyadenosine Diphosphate [cytosol] + Deoxyuridine-5'-Diphosphate [mitochondrion] → Deoxyadenosine Diphosphate [mitochondrion] + Deoxyuridine-5'-Diphosphate [cytosol]
   Genes: SLC25A19
   Evidence: PMID 11226231

474. Transport of dUTP via dADP Antiport
   Deoxyadenosine Diphosphate [mitochondrion] + Deoxyuridine-5'-Triphosphate [cytosol] → Deoxyadenosine Diphosphate [cytosol] + Deoxyuridine-5'-Triphosphate [mitochondrion]
   Genes: SLC25A19
   Evidence: PMID 11226231

475. Transport of dADP via dTDP Antiport
   Deoxyadenosine Diphosphate [cytosol] + Deoxythymidine-5'-Diphosphate [mitochondrion] → Deoxyadenosine Diphosphate [mitochondrion] + Deoxythymidine-5'-Diphosphate [cytosol]
   Genes: SLC25A19
   Evidence: PMID 11226231

476. Transport of dTTP via dADP Antiport
   Deoxyadenosine Diphosphate [mitochondrion] + Deoxythymidine-5'-Triphosphate [cytosol] → Deoxyadenosine Diphosphate [cytosol] + Deoxythymidine-5'-Triphosphate [mitochondrion]
   Genes: SLC25A19
   Evidence: PMID 11226231

477. Transport of dCTP via dADP Antiport
   Deoxycytidine-5'-Triphosphate [cytosol] + Deoxyadenosine Diphosphate [mitochondrion] → Deoxyadenosine Diphosphate [cytosol] + Deoxycytidine-5'-Triphosphate [mitochondrion]
   Genes: SLC25A19
   Evidence: PMID 11226231

478. Transport of dGTP via dADP Antiport
   Deoxyguanosine-5'-Triphosphate [cytosol] + Deoxyadenosine Diphosphate [mitochondrion] → Deoxyadenosine Diphosphate [cytosol] + Deoxyguanosine-5'-Triphosphate [mitochondrion]
   Genes: SLC25A19
   Evidence: PMID 11226231

479. Transport of dATP via dADP Antiport
   Deoxyadenosine Triphosphate [cytosol] + Deoxyadenosine Diphosphate [mitochondrion] → Deoxyadenosine Diphosphate [cytosol] + Deoxyadenosine Triphosphate [mitochondrion]
   Genes: SLC25A19
   Evidence: PMID 11226231

480. Transport of dTDP via ATP Antiport
   ATP [mitochondrion] + Deoxythymidine-5'-Diphosphate [cytosol] → ATP [cytosol] + Deoxythymidine-5'-Diphosphate [mitochondrion]
   Genes: SLC25A19
   Evidence: PMID 11226231

481. Transport of dUDP via dTDP Antiport
   Deoxythymidine-5'-Diphosphate [mitochondrion] + Deoxyuridine-5'-Diphosphate [cytosol] → Deoxythymidine-5'-Diphosphate [cytosol] + Deoxyuridine-5'-Diphosphate [mitochondrion]
   Genes: SLC25A19
   Evidence: PMID 11226231

482. Transport of dTDP via ADP Antiport
   ADP [mitochondrion] + Deoxythymidine-5'-Diphosphate [cytosol] → ADP [cytosol] + Deoxythymidine-5'-Diphosphate [mitochondrion]
   Genes: SLC25A19
   Evidence: PMID 11226231

483. Transport of dCDP via dTDP Antiport
   Deoxycytidine-5'-Diphosphate [cytosol] + Deoxythymidine-5'-Diphosphate [mitochondrion] → Deoxycytidine-5'-Diphosphate [mitochondrion] + Deoxythymidine-5'-Diphosphate [cytosol]
   Genes: SLC25A19
   Evidence: PMID 11226231

484. Transport of dUDP via dCDP Antiport
   Deoxycytidine-5'-Diphosphate [mitochondrion] + Deoxyuridine-5'-Diphosphate [cytosol] → Deoxycytidine-5'-Diphosphate [cytosol] + Deoxyuridine-5'-Diphosphate [mitochondrion]
   Genes: SLC25A19
   Evidence: PMID 11226231

485. Transport of dCDP via dUDP Antiport
   Deoxycytidine-5'-Diphosphate [cytosol] + Deoxyuridine-5'-Diphosphate [mitochondrion] → Deoxycytidine-5'-Diphosphate [mitochondrion] + Deoxyuridine-5'-Diphosphate [cytosol]
   Genes: SLC25A19
   Evidence: PMID 11226231

486. Transport of dTDP via dCDP Antiport
   Deoxycytidine-5'-Diphosphate [mitochondrion] + Deoxythymidine-5'-Diphosphate [cytosol] → Deoxycytidine-5'-Diphosphate [cytosol] + Deoxythymidine-5'-Diphosphate [mitochondrion]
   Genes: SLC25A19
   Evidence: PMID 11226231

487. Transport of dCDP via dGDP Antiport
   Deoxycytidine-5'-Diphosphate [cytosol] + Deoxyguanosine-5'-Diphosphate [mitochondrion] → Deoxyguanosine-5'-Diphosphate [cytosol] + Deoxycytidine-5'-Diphosphate [mitochondrion]
   Genes: SLC25A19
   Evidence: PMID 11226231

488. Transport of dGDP via dCDP Antiport
   Deoxyguanosine-5'-Diphosphate [cytosol] + Deoxycytidine-5'-Diphosphate [mitochondrion] → Deoxycytidine-5'-Diphosphate [cytosol] + Deoxyguanosine-5'-Diphosphate [mitochondrion]
   Genes: SLC25A19
   Evidence: PMID 11226231

489. Transport of dCDP via ADP Antiport
   ADP [mitochondrion] + Deoxycytidine-5'-Diphosphate [cytosol] → ADP [cytosol] + Deoxycytidine-5'-Diphosphate [mitochondrion]
   Genes: SLC25A19
   Evidence: PMID 11226231

490. Transport of dATP via dCDP Antiport
   Deoxyadenosine Triphosphate [cytosol] + Deoxycytidine-5'-Diphosphate [mitochondrion] → Deoxycytidine-5'-Diphosphate [cytosol] + Deoxyadenosine Triphosphate [mitochondrion]
   Genes: SLC25A19
   Evidence: PMID 11226231

491. Transport of dCDP via ATP Antiport
   ATP [mitochondrion] + Deoxycytidine-5'-Diphosphate [cytosol] → ATP [cytosol] + Deoxycytidine-5'-Diphosphate [mitochondrion]
   Genes: SLC25A19
   Evidence: PMID 11226231

492. Transport of dUTP via dCDP Antiport
   Deoxycytidine-5'-Diphosphate [mitochondrion] + Deoxyuridine-5'-Triphosphate [cytosol] → Deoxycytidine-5'-Diphosphate [cytosol] + Deoxyuridine-5'-Triphosphate [mitochondrion]
   Genes: SLC25A19
   Evidence: PMID 11226231

493. Transport of dTTP via dCDP Antiport
   Deoxycytidine-5'-Diphosphate [mitochondrion] + Deoxythymidine-5'-Triphosphate [cytosol] → Deoxycytidine-5'-Diphosphate [cytosol] + Deoxythymidine-5'-Triphosphate [mitochondrion]
   Genes: SLC25A19
   Evidence: PMID 11226231

494. Transport of dCTP via dCDP Antiport
   Deoxycytidine-5'-Triphosphate [cytosol] + Deoxycytidine-5'-Diphosphate [mitochondrion] → Deoxycytidine-5'-Diphosphate [cytosol] + Deoxycytidine-5'-Triphosphate [mitochondrion]
   Genes: SLC25A19
   Evidence: PMID 11226231

495. Transport of dGTP via dCDP Antiport
   Deoxyguanosine-5'-Triphosphate [cytosol] + Deoxycytidine-5'-Diphosphate [mitochondrion] → Deoxycytidine-5'-Diphosphate [cytosol] + Deoxyguanosine-5'-Triphosphate [mitochondrion]
   Genes: SLC25A19
   Evidence: PMID 11226231

496. Transport of dUDP via dGDP Antiport
   Deoxyguanosine-5'-Diphosphate [mitochondrion] + Deoxyuridine-5'-Diphosphate [cytosol] → Deoxyguanosine-5'-Diphosphate [cytosol] + Deoxyuridine-5'-Diphosphate [mitochondrion]
   Genes: SLC25A19
   Evidence: PMID 11226231

497. Transport of dGDP via ATP Antiport
   ATP [mitochondrion] + Deoxyguanosine-5'-Diphosphate [cytosol] → ATP [cytosol] + Deoxyguanosine-5'-Diphosphate [mitochondrion]
   Genes: SLC25A19
   Evidence: PMID 11226231

498. Transport of dTDP via dGTP Antiport
   Deoxyguanosine-5'-Diphosphate [mitochondrion] + Deoxythymidine-5'-Diphosphate [cytosol] → Deoxyguanosine-5'-Diphosphate [cytosol] + Deoxythymidine-5'-Diphosphate [mitochondrion]
   Genes: SLC25A19
   Evidence: PMID 11226231

499. Transport of dGDP via dUDP Antiport
   Deoxyguanosine-5'-Diphosphate [cytosol] + Deoxyuridine-5'-Diphosphate [mitochondrion] → Deoxyguanosine-5'-Diphosphate [mitochondrion] + Deoxyuridine-5'-Diphosphate [cytosol]
   Genes: SLC25A19
   Evidence: PMID 11226231

500. Transport of dUTP via dGDP Antiport
   Deoxyguanosine-5'-Diphosphate [mitochondrion] + Deoxyuridine-5'-Triphosphate [cytosol] → Deoxyguanosine-5'-Diphosphate [cytosol] + Deoxyuridine-5'-Triphosphate [mitochondrion]
   Genes: SLC25A19
   Evidence: PMID 11226231

501. Transport of dGDP via dTDP Antiport
   Deoxyguanosine-5'-Diphosphate [cytosol] + Deoxythymidine-5'-Diphosphate [mitochondrion] → Deoxyguanosine-5'-Diphosphate [mitochondrion] + Deoxythymidine-5'-Diphosphate [cytosol]
   Genes: SLC25A19
   Evidence: PMID 11226231

502. Transport of dTTP via dGDP Antiport
   Deoxyguanosine-5'-Diphosphate [mitochondrion] + Deoxythymidine-5'-Triphosphate [cytosol] → Deoxyguanosine-5'-Diphosphate [cytosol] + Deoxythymidine-5'-Triphosphate [mitochondrion]
   Genes: SLC25A19
   Evidence: PMID 11226231

503. Mitochondrial Carrier (Mc) Tcdb:2.A.29.16.1
   ADP [mitochondrion] + Deoxyguanosine-5'-Diphosphate [cytosol] → ADP [cytosol] + Deoxyguanosine-5'-Diphosphate [mitochondrion]
   Genes: SLC25A19
   Evidence: PMID 14598172

504. Transport of dCTP via dGDP Antiport
   Deoxycytidine-5'-Triphosphate [cytosol] + Deoxyguanosine-5'-Diphosphate [mitochondrion] → Deoxyguanosine-5'-Diphosphate [cytosol] + Deoxycytidine-5'-Triphosphate [mitochondrion]
   Genes: SLC25A19
   Evidence: PMID 11226231

505. Transport of dGTP via dGDP Antiport
   Deoxyguanosine-5'-Triphosphate [cytosol] + Deoxyguanosine-5'-Diphosphate [mitochondrion] → Deoxyguanosine-5'-Diphosphate [cytosol] + Deoxyguanosine-5'-Triphosphate [mitochondrion]
   Genes: SLC25A19
   Evidence: PMID 11226231

506. Transport of dATP via dGDP Antiport
   Deoxyadenosine Triphosphate [cytosol] + Deoxyguanosine-5'-Diphosphate [mitochondrion] → Deoxyguanosine-5'-Diphosphate [cytosol] + Deoxyadenosine Triphosphate [mitochondrion]
   Genes: SLC25A19
   Evidence: PMID 11226231

507. Transport of dTDP via dUDP Antiport
   Deoxythymidine-5'-Diphosphate [cytosol] + Deoxyuridine-5'-Diphosphate [mitochondrion] → Deoxythymidine-5'-Diphosphate [mitochondrion] + Deoxyuridine-5'-Diphosphate [cytosol]
   Genes: SLC25A19
   Evidence: PMID 11226231

508. Transport of dUTP via dTDP Antiport
   Deoxythymidine-5'-Diphosphate [mitochondrion] + Deoxyuridine-5'-Triphosphate [cytosol] → Deoxythymidine-5'-Diphosphate [cytosol] + Deoxyuridine-5'-Triphosphate [mitochondrion]
   Genes: SLC25A19
   Evidence: PMID 11226231

509. Transport of dTTP via dTDP Antiport
   Deoxythymidine-5'-Diphosphate [mitochondrion] + Deoxythymidine-5'-Triphosphate [cytosol] → Deoxythymidine-5'-Triphosphate [mitochondrion] + Deoxythymidine-5'-Diphosphate [cytosol]
   Genes: SLC25A19
   Evidence: PMID 11226231

510. Transport of dATP via dTDP Antiport
   Deoxyadenosine Triphosphate [cytosol] + Deoxythymidine-5'-Diphosphate [mitochondrion] → Deoxyadenosine Triphosphate [mitochondrion] + Deoxythymidine-5'-Diphosphate [cytosol]
   Genes: SLC25A19
   Evidence: PMID 11226231

511. Transport of dGTP via dTDP Antiport
   Deoxyguanosine-5'-Triphosphate [cytosol] + Deoxythymidine-5'-Diphosphate [mitochondrion] → Deoxyguanosine-5'-Triphosphate [mitochondrion] + Deoxythymidine-5'-Diphosphate [cytosol]
   Genes: SLC25A19
   Evidence: PMID 11226231

512. Transport of dUDP via ADP Antiport
   ADP [mitochondrion] + Deoxyuridine-5'-Diphosphate [cytosol] → ADP [cytosol] + Deoxyuridine-5'-Diphosphate [mitochondrion]
   Genes: SLC25A19
   Evidence: PMID 11226231

513. Transport of dUTP via dUDP Antiport
   Deoxyuridine-5'-Diphosphate [mitochondrion] + Deoxyuridine-5'-Triphosphate [cytosol] → Deoxyuridine-5'-Diphosphate [cytosol] + Deoxyuridine-5'-Triphosphate [mitochondrion]
   Genes: SLC25A19
   Evidence: PMID 11226231

514. Transport of dUDP via ATP Antiport
   ATP [mitochondrion] + Deoxyuridine-5'-Diphosphate [cytosol] → ATP [cytosol] + Deoxyuridine-5'-Diphosphate [mitochondrion]
   Genes: SLC25A19
   Evidence: PMID 11226231

515. Transport of dTTP via dUDP Antiport
   Deoxyuridine-5'-Diphosphate [mitochondrion] + Deoxythymidine-5'-Triphosphate [cytosol] → Deoxythymidine-5'-Triphosphate [mitochondrion] + Deoxyuridine-5'-Diphosphate [cytosol]
   Genes: SLC25A19
   Evidence: PMID 11226231

516. Transport of dATP via dUDP Antiport
   Deoxyadenosine Triphosphate [cytosol] + Deoxyuridine-5'-Diphosphate [mitochondrion] → Deoxyadenosine Triphosphate [mitochondrion] + Deoxyuridine-5'-Diphosphate [cytosol]
   Genes: SLC25A19
   Evidence: PMID 11226231

517. Transport of dCTP via dUDP Antiport
   Deoxycytidine-5'-Triphosphate [cytosol] + Deoxyuridine-5'-Diphosphate [mitochondrion] → Deoxycytidine-5'-Triphosphate [mitochondrion] + Deoxyuridine-5'-Diphosphate [cytosol]
   Genes: SLC25A19
   Evidence: PMID 11226231

518. Transport of dGTP via dUDP Antiport
   Deoxyguanosine-5'-Triphosphate [cytosol] + Deoxyuridine-5'-Diphosphate [mitochondrion] → Deoxyguanosine-5'-Triphosphate [mitochondrion] + Deoxyuridine-5'-Diphosphate [cytosol]
   Genes: SLC25A19
   Evidence: PMID 11226231

519. Glycerol-3-Phosphate Shuttle
   Glycerol 3-Phosphate [cytosol] → Glycerol 3-Phosphate [mitochondrion]

520. Glycerol-3-Phopshate Transport, Cytoplasm
   Glycerol 3-Phosphate [mitochondrion] ⇌ Glycerol 3-Phosphate [cytosol]
   Note: added during gap filling. No evidence found for such a reaction.

521. Major Facilitator (Mfs) Tcdb:2.A.1.4.7
   Orthophosphate [mitochondrion] + Glycerol 3-Phosphate [cytosol] → Orthophosphate [cytosol] + Glycerol 3-Phosphate [mitochondrion]
   Genes: SLC37A1
   Evidence: PMID 12811562

522. Vitamin D3 Transport from Mitochondria
   Calciol [mitochondrion] → Calciol [cytosol]
   Note: I am not sure how vitamin D3 is transported in cytosol based on Vitamins, G.F.M. Ball,2004, Blackwell publishing, 1st ed (book) pg.193 IT

523. Vitamin D3 Transport in Mitochondria
   Calciol [cytosol] → Calciol [mitochondrion]
   Note: I am not sure how vitamin D3 is transported from cytosol in mitochondria based on Vitamins, G.F.M. Ball,2004, Blackwell publishing, 1st ed (book) pg.193 IT

524. HMR_2116
   H+ [cytosol] + Calciol [cytosol] ⇌ H+ [mitochondrion] + Calciol [mitochondrion]
   Genes: FOSL1

525. Tcdb:2.A.1.13.5 Tcdb:2.A.1.13.1
   H+ [cytosol] + 2-Oxobutanoate [cytosol] → H+ [mitochondrion] + 2-Oxobutanoate [mitochondrion]
   Genes: SLC16A7 or SLC16A1
   Evidence: PMID 12107270, 12739169, 12829793, 17245649, 18375207, 8476015, 8557697, 9786900

526. Tcdb:2.A.1.13.5 Tcdb:2.A.1.13.1
   H+ [cytosol] + 2-Oxobutanoate [mitochondrion] → H+ [mitochondrion] + 2-Oxobutanoate [cytosol]
   Genes: SLC16A7 or SLC16A1
   Evidence: PMID 17603022, 6240978, 7876265

527. Transport Reaction
   H+ [cytosol] + L-Phenylalanine [cytosol] → H+ [mitochondrion] + L-Phenylalanine [mitochondrion]
   Evidence: PMID 17603022, 6240978, 7876265

528. Transport Reaction
   H+ [cytosol] + L-Phenylalanine [mitochondrion] → H+ [mitochondrion] + L-Phenylalanine [cytosol]
   Evidence: PMID 17603022, 6240978, 7876265

529. Chloride Hydroxide Mitochondrial Transport
   Hydroxide Ion [cytosol] + Chloride [mitochondrion] ⇌ Chloride [cytosol] + Hydroxide Ion [mitochondrion]

530. CLCFTRtm
   Chloride [cytosol] ⇌ Chloride [mitochondrion]